A mathematical model

Compartments: bioreactor (size 1)

Species
- biomass: symbol X; initial 0.001
- glucose: symbol Glcxt; initial 10.8
- acetate: symbol Ac; initial 0.4
- oxygen: symbol O2; initial 0.21
- dummy_S: initial 0

Reactions
1. EX_X: (nothing) => dummy_S
   rate = 0
2. EX_Glcxt: (nothing) => dummy_S
   rate = 0
3. EX_Ac: (nothing) => dummy_S
   rate = 0
4. EX_O2: (nothing) => dummy_S
   rate = 0
5. oxygen transfer: (nothing) => oxygen
   rate = kLa * (O2_ref - O2) * bioreactor

Rules and equations
- pEX_X = EX_X
- pEX_Glcxt = EX_Glcxt
- pEX_Ac = EX_Ac
- pEX_O2 = EX_O2

Parameters
dt = 0.1 3600*second; lb_EX_X = -1000 10^-3 mole 3600*second^-1; ub_EX_X = 1000 10^-3 mole 3600*second^-1; lb_EX_Glcxt = -10 10^-3 mole 3600*second^-1; ub_EX_Glcxt = 1000 10^-3 mole 3600*second^-1; lb_EX_Ac = -1000 10^-3 mole 3600*second^-1; ub_EX_Ac = 1000 10^-3 mole 3600*second^-1; lb_EX_O2 = -15 10^-3 mole 3600*second^-1; ub_EX_O2 = 1000 10^-3 mole 3600*second^-1; O2_ref (O2 reference) = 0.21 10^-3 mole litre^-1; kLa (O2 mass transfer) = 7.5 3600*second^-1

This is diauxic (TOP) (SBML model, repository matthiaskoenig/sbmlutils).



Diauxic Growth Model
Model version: 12
TOP model
Main comp DFBA model by combining fba, update and bounds model with additional kinetics in the top model.
Description
Dynamic Flux Balance Analysis of Diauxic Growth in Escherichia coli
The key variables in the mathematical model of the metabolic network are the glucose concentration (Glcxt), the acetate concentration (Ac), the biomass concentration (X), and the oxygen concentration (O2) in the gas phase.
This file has been produced by Matthias Koenig.
Copyright © 2017 Matthias Koenig
Redistribution and use of any part of this model, with or without modification, are permitted provided that the following conditions are met:
Redistributions of this SBML file must retain the above copyright notice, this list of conditions and the following disclaimer.
Redistributions in a different form must reproduce the above copyright notice, this list of conditions and the following disclaimer in the documentation and/or other materials provided with the distribution.